MNXR168343: reaction in the MetaNetX namespace

Reaction: 1-octadecanoyl-2-(9Z-octadecenoyl)-sn-glycerol + ATP = H(+) + ADP + 1-octadecanoyl-2-(9Z-octadecenoyl)-sn-glycero-3-phosphate
Mass and charge balanced.
Compounds:
- 1-octadecanoyl-2-(9Z-octadecenoyl)-sn-glycerol (MNXM150136; chebi:75468), C39H74O5, charge 0, SMILES CCCCCCCC/C=C\CCCCCCCC(=O)O[C@@H](CO)COC(=O)CCCCCCCCCCCCCCCCC
- ATP (MNXM3; chebi:30616), C10H12N5O13P3, charge -4, SMILES NC1=NC=NC2=C1N=CN2[C@@H]1O[C@H](COP(=O)([O-])OP(=O)([O-])OP(=O)([O-])[O-])[C@@H](O)[C@H]1O
- H(+) (MNXM1; mnx:PROTON), H, charge 1, SMILES [H+]
- ADP (MNXM40333; chebi:456216), C10H12N5O10P2, charge -3, SMILES NC1=NC=NC2=C1N=CN2[C@@H]1O[C@H](COP(=O)([O-])OP(=O)([O-])[O-])[C@@H](O)[C@H]1O
- 1-octadecanoyl-2-(9Z-octadecenoyl)-sn-glycero-3-phosphate (MNXM66635; chebi:74560), C39H73O8P, charge -2, SMILES CCCCCCCC/C=C\CCCCCCCC(=O)O[C@H](COC(=O)CCCCCCCCCCCCCCCCC)COP(=O)([O-])[O-]

The same reaction in each source database:
- Rhea 43424: 1-octadecanoyl-2-(9Z-octadecenoyl)-sn-glycerol + ATP = 1-octadecanoyl-2-(9Z-octadecenoyl)-sn-glycero-3-phosphate + ADP + H(+)
